Organism: Streptococcus pyogenes serotype M12 (strain MGAS9429)

Sub-pathway: D-tagatose 6-phosphate from D-galactose 6-phosphate
Step 1 of 1: Galactose-6-phosphate isomerase subunit LacB, gene lacB (MGAS9429_Spy1640), UniProt Q1JJZ6, EC 5.3.1.26
  aldehydo-D-galactose 6-phosphate = keto-D-tagatose 6-phosphate [RHEA:13033]
  Evidence for the pathway: by sequence model

Pathway: D-galactose 6-phosphate degradation (carbohydrate metabolism) in Streptococcus pyogenes serotype M12 (strain MGAS9429).
